Enzyme: cytosine deaminase
EC 3.5.4.1
Class: Hydrolases > Acting on carbon-nitrogen bonds, other than peptide bonds > In cyclic amidines
Systematic name: cytosine aminohydrolase
Also called: isocytosine deaminase

Reaction
  cytosine + H2O = uracil + NH3

Reactions in KEGG
  5-Methylcytosine + H2O <=> Thymine + Ammonia (R01411)
  Cytosine + H2O <=> Uracil + Ammonia (R00974)

Substrates
  cytosine; H2O

Products
  uracil; NH3

Pathways
  Pyrimidine metabolism (map00240)
  Metabolic pathways (map01100)

Comment
  Also acts on 5-methylcytosine.

Orthologs
  cytosine/creatinine deaminase (FCY1, K03365): budding yeast FCY1
  cytosine/creatinine deaminase (codA, K01485): E. coli codA

History
  EC 3.5.4.1 created 1961

References
  COHEN SS and BARNER HD. The conversion of 5-methyldeoxycytidine to thymidine in vitro and in vivo. J Biol Chem 226:631-42 (1957) PMID:13438848
  Kream et al. On the cytosine deaminase of yeast. J Am Chem Soc 74:5157-5160 (1952)
